Arsenic (part 41 of 41)
Homo sapiens, Comparative Toxicogenomics Database, MeSH D001151

- Arsenic results in increased positive regulation of histone H3-K9 acetylation, in Leukocytes, Mononuclear (PMID 21385672)
- Arsenic results in increased positive regulation of histone H3-K9 dimethylation, in Blood, Lymphocytes (PMID 27068294)
- Arsenic affects positive regulation of inflammatory response, in Placenta (PMID 20940111)
- Arsenic results in increased positive regulation of lipid catabolic process, in Blood, Serum (PMID 38423337)
- Arsenic results in increased positive regulation of protein kinase B signaling, in Urinary Bladder, Epithelial Cells, Cell Line (PMID 25586904)
- Arsenic results in increased positive regulation of telomere maintenance via telomere lengthening, in Blood Cells, Telomere (PMID 25460668)
- Arsenic results in increased positive regulation of TORC1 signaling, in Hep G2 Cells (PMID 29248574)
- OSGIN1 protein promotes the reaction [Arsenic results in increased positive regulation of TORC1 signaling], in Hep G2 Cells (PMID 29248574)
- UCA1 mRNA promotes the reaction [Arsenic results in increased positive regulation of TORC1 signaling], in Hep G2 Cells (PMID 29248574)
- Arsenic results in increased positive regulation of tumor necrosis factor production, in Serum (PMID 29028684)
- [Elements results in increased abundance of Arsenic] which results in increased positive regulation of tumor necrosis factor production, in Serum (PMID 31652851)
- TNF gene SNP affects the reaction [Arsenic results in increased positive regulation of tumor necrosis factor production], in Serum (PMID 29028684)
- Benzo(a)pyrene promotes the reaction [[[sodium arsenite results in increased abundance of Arsenic] which affects protein import into nucleus] which results in increased import of AHR protein], in Bronchi, Epithelial Cells, Cell Line, Transformed (PMID 32062438)
- [sodium arsenite results in increased abundance of Arsenic] promotes the reaction [[Benzo(a)pyrene affects protein import into nucleus] which results in increased import of AHR protein], in Bronchi, Epithelial Cells, Cell Line, Transformed (PMID 32062438)
- [sodium arsenite results in increased abundance of Arsenic] which affects protein import into nucleus, in Bronchi, Epithelial Cells, Cell Line, Transformed (PMID 32062438)
- [[sodium arsenite results in increased abundance of Arsenic] which affects protein import into nucleus] which results in increased import of AHR protein, in Bronchi, Epithelial Cells, Cell Line, Transformed (PMID 32062438)
- bafilomycin A1 inhibits the reaction [[sodium arsenite results in increased abundance of Arsenic] which results in increased protein lipidation], in Bronchi, Epithelial Cells, Cell Line (PMID 32645460)
- [sodium arsenite results in increased abundance of Arsenic] which results in increased protein lipidation, in Bronchi, Epithelial Cells, Cell Line (PMID 32645460)
- Acetylcysteine inhibits the reaction [[Arsenic affects reactive oxygen species metabolic process] which results in increased abundance of Reactive Oxygen Species], in Stomach, Cell Line, Tumor (PMID 31822296)
- Arsenic affects reactive oxygen species metabolic process, in Hep G2 Cells, Intracellular Space (PMID 31739468, 33736254)
- Arsenic affects reactive oxygen species metabolic process, in Stomach, Cell Line, Tumor (PMID 31822296)
- Arsenic affects reactive oxygen species metabolic process, in Hep G2 Cells (PMID 35821281)
- [Arsenic affects reactive oxygen species metabolic process] which results in increased abundance of Reactive Oxygen Species, in Hep G2 Cells, Intracellular Space (PMID 31739468, 33736254)
- [Arsenic affects reactive oxygen species metabolic process] which results in increased abundance of Reactive Oxygen Species, in Stomach, Cell Line, Tumor (PMID 31822296)
- [Arsenic affects reactive oxygen species metabolic process] which results in increased abundance of Reactive Oxygen Species, in Hep G2 Cells (PMID 35821281)
- [Arsenic co-treated with Iron] affects reactive oxygen species metabolic process, in Hep G2 Cells, Intracellular Space (PMID 31739468)
- [[Arsenic co-treated with Iron] affects reactive oxygen species metabolic process] which results in increased abundance of Reactive Oxygen Species, in Hep G2 Cells, Intracellular Space (PMID 31739468)
- Arsenic promotes the reaction [[Palmitic Acid affects reactive oxygen species metabolic process] which results in increased abundance of Reactive Oxygen Species], in Hep G2 Cells, Intracellular Space (PMID 33736254)
- [[Cadmium Chloride results in increased abundance of Cadmium] co-treated with [Mercuric Chloride results in increased abundance of Mercury]] promotes the reaction [[[sodium arsenite results in increased abundance of Arsenic] which affects reactive oxygen species metabolic process] which results in decreased abundance of Reactive Oxygen Species], in Hep G2 Cells, Intracellular Space (PMID 33497711)
- DUOX1 protein affects the reaction [[[sodium arsenite results in increased abundance of Arsenic] which results in increased reactive oxygen species metabolic process] which results in increased abundance of Reactive Oxygen Species], in Kidney, Cell Line, Transformed (PMID 37879473)
- ferrostatin-1 inhibits the reaction [[[sodium arsenite results in increased abundance of Arsenic] which results in increased reactive oxygen species metabolic process] which results in increased abundance of Reactive Oxygen Species], in Kidney, Cell Line, Transformed (PMID 37879473)
- HMOX1 protein affects the reaction [[Arsenic affects reactive oxygen species metabolic process] which results in increased abundance of Reactive Oxygen Species], in Hep G2 Cells (PMID 35821281)
- P5091 promotes the reaction [[Arsenic affects reactive oxygen species metabolic process] which results in increased abundance of Reactive Oxygen Species], in Hep G2 Cells (PMID 35821281)
- Palmitic Acid promotes the reaction [[Arsenic affects reactive oxygen species metabolic process] which results in increased abundance of Reactive Oxygen Species], in Hep G2 Cells, Intracellular Space (PMID 33736254)
- [[Polystyrenes results in increased abundance of Microplastics] which results in increased susceptibility to Arsenic] which results in increased reactive oxygen species metabolic process, in Liver, Epithelial Cells, Cell Line, Transformed (PMID 38065500)
- [[[Polystyrenes results in increased abundance of Microplastics] which results in increased susceptibility to Arsenic] which results in increased reactive oxygen species metabolic process] which results in increased abundance of Reactive Oxygen Species, in Liver, Epithelial Cells, Cell Line, Transformed (PMID 38065500)
- salvianolic acid A inhibits the reaction [[[sodium arsenite results in increased abundance of Arsenic] which results in increased reactive oxygen species metabolic process] which results in increased abundance of Reactive Oxygen Species], in Kidney, Cell Line, Transformed (PMID 37879473)
- [sodium arsenate results in increased abundance of Arsenic] inhibits the reaction [[Hydrogen Peroxide affects reactive oxygen species metabolic process] which results in increased abundance of Reactive Oxygen Species], in Prostate, Epithelial Cells, Spheroids, Cellular (PMID 32525701)
- [sodium arsenite results in increased abundance of Arsenic] inhibits the reaction [[Tetradecanoylphorbol Acetate results in increased reactive oxygen species metabolic process] which results in increased abundance of Reactive Oxygen Species], in Neutrophils (PMID 33063558)
- [sodium arsenite results in increased abundance of Arsenic] which affects reactive oxygen species metabolic process, in Bronchi, Epithelial Cells, Cell Line, Transformed, Intracellular Space (PMID 32006662)
- [sodium arsenite results in increased abundance of Arsenic] which affects reactive oxygen species metabolic process, in Bronchi, Epithelial Cells, Cell Line, Transformed, Mitochondria (PMID 32006662)
- [sodium arsenite results in increased abundance of Arsenic] which affects reactive oxygen species metabolic process, in Hep G2 Cells, Intracellular Space (PMID 33497711)
- [[sodium arsenite results in increased abundance of Arsenic] which affects reactive oxygen species metabolic process] which results in decreased abundance of Reactive Oxygen Species, in Hep G2 Cells, Intracellular Space (PMID 33497711)
- [[sodium arsenite results in increased abundance of Arsenic] which affects reactive oxygen species metabolic process] which results in increased abundance of Reactive Oxygen Species, in Bronchi, Epithelial Cells, Cell Line, Transformed, Intracellular Space (PMID 32006662)
- [[sodium arsenite results in increased abundance of Arsenic] which affects reactive oxygen species metabolic process] which results in increased abundance of Reactive Oxygen Species, in Bronchi, Epithelial Cells, Cell Line, Transformed, Mitochondria (PMID 32006662)
- [sodium arsenite results in increased abundance of Arsenic] which results in increased reactive oxygen species metabolic process, in Kidney, Cell Line, Transformed (PMID 37879473)
- [[sodium arsenite results in increased abundance of Arsenic] which results in increased reactive oxygen species metabolic process] which results in increased abundance of Reactive Oxygen Species, in Kidney, Cell Line, Transformed (PMID 37879473)
- USP7 protein affects the reaction [[Arsenic affects reactive oxygen species metabolic process] which results in increased abundance of Reactive Oxygen Species], in Hep G2 Cells (PMID 35821281)
- USP7 protein mutant form affects the reaction [USP7 protein affects the reaction [[Arsenic affects reactive oxygen species metabolic process] which results in increased abundance of Reactive Oxygen Species]], in Hep G2 Cells (PMID 35821281)
- [verlukast results in increased susceptibility to Arsenic] which results in increased reactive oxygen species metabolic process, in Liver, Epithelial Cells, Cell Line, Transformed (PMID 38065500)
- [[verlukast results in increased susceptibility to Arsenic] which results in increased reactive oxygen species metabolic process] which results in increased abundance of Reactive Oxygen Species, in Liver, Epithelial Cells, Cell Line, Transformed (PMID 38065500)
- [sodium arsenite results in increased abundance of Arsenic] which affects regulation of alternative mRNA splicing, via spliceosome, in HaCaT Cells (PMID 35072517)
- Arsenic affects regulation of blood pressure, in Blood (PMID 21878420, 23222207)
- Arsenic affects regulation of blood pressure, in Cardiovascular System (PMID 17164464, 33488031)
- [CYBA gene SNP co-treated with Arsenic] affects regulation of blood pressure, in Cardiovascular System (PMID 26220686)
- Arsenic affects regulation of cholesterol metabolic process, in Plasma (PMID 26068977)
- [Coal results in increased abundance of Arsenic] which affects regulation of cytosolic calcium ion concentration, in Leukocytes, Mononuclear (PMID 28823652)
- Arsenic affects regulation of DNA methylation, in Fetal Blood, Leukocytes (PMID 25304211)
- Arsenic affects regulation of DNA methylation, in Fetal Blood, Lymphocytes (PMID 22551203)
- Arsenic affects regulation of DNA methylation, in Leukocytes (PMID 22466225)
- Arsenic affects regulation of DNA methylation, in Fetal Blood (PMID 28927277)
- [Arsenic results in increased abundance of Arsenicals] which affects regulation of DNA methylation, in CD4-Positive T-Lymphocytes, Cells, Cultured (PMID 27838757)
- Arsenic affects regulation of DNA-templated transcription, in Fetal Blood (PMID 28927277)
- Arsenic affects regulation of DNA-templated transcription, in Blood Cells (PMID 31864032)
- Arsenic affects regulation of gene expression, in Fetal Blood (PMID 18039032)
- Arsenic affects regulation of gene expression, in Placenta (PMID 35646058)
- Arsenic affects regulation of gene expression, in Skin (PMID 36428691)
- Arsenic affects regulation of heart contraction, in Heart (PMID 17520054)
- [Arsenic results in increased expression of CYP1A1 mRNA] which affects regulation of heart rate, in Heart (PMID 26988683)
- Arsenic affects regulation of hormone metabolic process, in Blood (PMID 18414639)
- Arsenic affects regulation of humoral immune response mediated by circulating immunoglobulin, in Immune Sera (PMID 32276596)
- 3-(indol-3-yl)propionic acid inhibits the reaction [[Copper co-treated with [arsenic trichloride results in increased abundance of Arsenic]] affects regulation of mitochondrial membrane potential], in Liver, Cell Line, Tumor (PMID 35809665)
- Arsenic affects regulation of mitochondrial membrane potential, in Bronchi, Epithelial Cells, Cell Line, Transformed, Mitochondria (PMID 38723480)
- [arsenic trichloride results in increased abundance of Arsenic] which affects regulation of mitochondrial membrane potential, in Liver, Cell Line, Tumor, Mitochondria (PMID 35809665)
- [Copper co-treated with [arsenic trichloride results in increased abundance of Arsenic]] affects regulation of mitochondrial membrane potential, in Liver, Cell Line, Tumor (PMID 35809665)
- FTO protein inhibits the reaction [Arsenic affects regulation of mitochondrial membrane potential], in Bronchi, Epithelial Cells, Cell Line, Transformed, Mitochondria (PMID 38723480)
- ML-792 inhibits the reaction [Arsenic affects regulation of mitochondrial membrane potential], in Bronchi, Epithelial Cells, Cell Line, Transformed, Mitochondria (PMID 38723480)
- ML-792 promotes the reaction [FTO protein inhibits the reaction [Arsenic affects regulation of mitochondrial membrane potential]], in Bronchi, Epithelial Cells, Cell Line, Transformed, Mitochondria (PMID 38723480)
- [sodium arsenite results in increased abundance of Arsenic] which affects regulation of mitochondrial membrane potential, in Bronchi, Epithelial Cells, Cell Line, Transformed, Mitochondria (PMID 32006662)
- Arsenic affects regulation of systemic arterial blood pressure, in Cardiovascular System (PMID 28270149)
- [Arsenic results in increased abundance of monomethylarsonic acid] which affects regulation of telomere maintenance via telomere lengthening, in Blood, Leukocytes, Mononuclear, Telomere (PMID 29757418)
- Arsenic affects regulation of translation, in Fetal Blood (PMID 28927277)
- Arsenic affects regulation of triglyceride metabolic process, in Plasma (PMID 26068977)
- TNF gene SNP affects the reaction [[Elements results in increased abundance of Arsenic] which affects regulation of tumor necrosis factor production], in Serum (PMID 31652851)
- Arsenic affects regulation of ventricular cardiac muscle cell membrane repolarization, in Heart (PMID 19957052)
- Arsenic results in increased regulatory T cell differentiation, in Lymphocytes, Cells, Cultured (PMID 32735129)
- [trichostatin A co-treated with Arsenic] results in increased regulatory T cell differentiation, in Lymphocytes, Cells, Cultured (PMID 32735129)
- trichostatin A inhibits the reaction [Arsenic results in increased regulatory T cell differentiation], in Lymphocytes, Cells, Cultured (PMID 32735129)
- allicin inhibits the reaction [[Arsenic Trioxide affects response to arsenic-containing substance] which results in increased abundance of Arsenic], in Liver (PMID 27561292)
- allicin inhibits the reaction [[Arsenic Trioxide affects response to arsenic-containing substance] which results in increased abundance of Arsenic], in Blood (PMID 27561292)
- [Arsenic Trioxide affects response to arsenic-containing substance] which results in increased abundance of Arsenic, in Liver (PMID 27561292)
- [Arsenic Trioxide affects response to arsenic-containing substance] which results in increased abundance of Arsenic, in Blood (PMID 27561292)
- [Arsenic Trioxide results in increased response to arsenic-containing substance] which results in increased abundance of Arsenic, in Urine (PMID 36399430)
- [Vitamin B 12 results in increased response to cobalamin] promotes the reaction [FOLH1 gene SNP affects the susceptibility to and affects the metabolism of Arsenic], in Urine (PMID 29459232)
- Arsenic results in decreased response to folic acid (PMID 25885259)
- Arsenic affects response to oxidative stress (PMID 18053222)
- [sodium arsenite results in increased abundance of Arsenic] which affects RNA methylation, in Bronchi, Epithelial Cells, Cell Line, Transformed (PMID 37061066)
- [[sodium arsenite results in increased abundance of Arsenic] which affects RNA methylation] which results in increased abundance of 6-methyladenine, in Bronchi, Epithelial Cells, Cell Line, Transformed (PMID 37061066)
- [Palmitic Acid co-treated with Arsenic] affects sarcosine metabolic process, in Hep G2 Cells (PMID 33736254)
- [[Palmitic Acid co-treated with Arsenic] affects sarcosine metabolic process] which results in increased abundance of Sarcosine, in Hep G2 Cells (PMID 33736254)
- Arsenic affects selenium compound metabolic process, in Urine (PMID 29398653)
- [Arsenic results in increased abundance of monomethylarsonic acid] which results in decreased somatic recombination of T cell receptor gene segments, in Blood, Leukocytes, Mononuclear (PMID 29757418)
- Arsenic affects spermatogenesis, in Spermatozoa (PMID 22776062)
- Arsenic results in increased stem cell development, in MCF-7 Cells (PMID 33047385)
- AHR protein inhibits the reaction [Benzo(a)pyrene promotes the reaction [[sodium arsenite results in increased abundance of Arsenic] which results in increased stem cell fate specification]], in Bronchi, Epithelial Cells, Cell Line, Transformed (PMID 32062438)
- Benzo(a)pyrene promotes the reaction [[sodium arsenite results in increased abundance of Arsenic] which results in increased stem cell fate specification], in Bronchi, Epithelial Cells, Cell Line, Transformed (PMID 32062438)
- SOCS3 protein inhibits the reaction [[sodium arsenite results in increased abundance of Arsenic] promotes the reaction [Benzo(a)pyrene results in increased stem cell fate specification]], in Bronchi, Epithelial Cells, Cell Line, Transformed (PMID 32062438)
- [sodium arsenite results in increased abundance of Arsenic] promotes the reaction [Benzo(a)pyrene results in increased stem cell fate specification], in Bronchi, Epithelial Cells, Cell Line, Transformed (PMID 32062438)
- [sodium arsenite results in increased abundance of Arsenic] which results in increased stem cell fate specification, in Bronchi, Epithelial Cells, Cell Line, Transformed (PMID 32062438)
- 3-(indol-3-yl)propionic acid inhibits the reaction [[Copper co-treated with [arsenic trichloride results in increased abundance of Arsenic]] results in increased superoxide dismutase activity], in Liver, Cell Line, Tumor (PMID 35809665)
- Arsenic results in decreased superoxide dismutase activity, in Hep G2 Cells (PMID 31739468)
- [arsenic trichloride results in increased abundance of Arsenic] which results in increased superoxide dismutase activity, in Liver, Cell Line, Tumor (PMID 35809665)
- [Copper co-treated with [arsenic trichloride results in increased abundance of Arsenic]] results in increased superoxide dismutase activity, in Liver, Cell Line, Tumor (PMID 35809665)
- ferrostatin-1 inhibits the reaction [[sodium arsenite results in increased abundance of Arsenic] which results in decreased superoxide dismutase activity], in Kidney, Cell Line, Transformed (PMID 37879473)
- Iron promotes the reaction [Arsenic results in decreased superoxide dismutase activity], in Hep G2 Cells (PMID 31739468)
- salvianolic acid A inhibits the reaction [[sodium arsenite results in increased abundance of Arsenic] which results in decreased superoxide dismutase activity], in Kidney, Cell Line, Transformed (PMID 37879473)
- [sodium arsenite results in increased abundance of Arsenic] which results in decreased superoxide dismutase activity, in Kidney, Cell Line, Transformed (PMID 37879473)
- [Palmitic Acid co-treated with Arsenic] affects taurine metabolic process, in Hep G2 Cells (PMID 33736254)
- [[Palmitic Acid co-treated with Arsenic] affects taurine metabolic process] which results in increased abundance of Taurine, in Hep G2 Cells (PMID 33736254)
- [OGG1 protein polymorphism affects the susceptibility to Arsenic] affects the reaction [Arsenicals results in decreased telomere maintenance], in Leukocytes (PMID 27084675)
- [XRCC1 protein polymorphism affects the susceptibility to Arsenic] affects the reaction [Arsenicals results in decreased telomere maintenance], in Leukocytes (PMID 27084675)
- Arsenic results in increased telomere maintenance via telomere lengthening, in Blood, Cells (PMID 22917110)
- AS3MT gene SNP promotes the reaction [Arsenic results in increased telomere maintenance via telomere lengthening], in Blood, Cells (PMID 22917110)
- Arsenic results in decreased thymus development, in Thymus Gland (PMID 19167470)
- Arsenic results in increased transaminase activity, in Blood (PMID 29334960)
- Arsenic results in increased transaminase activity, in Liver, Serum (PMID 21740555)
- Arsenic affects tricarboxylic acid cycle, in Urine (PMID 25577196)
- Arsenic affects triglyceride metabolic process, in Hep G2 Cells, Intracellular Space (PMID 33736254)
- [Arsenic affects triglyceride metabolic process] which results in decreased abundance of Triglycerides, in Hep G2 Cells, Intracellular Space (PMID 33736254)
- Palmitic Acid inhibits the reaction [[Arsenic affects triglyceride metabolic process] which results in decreased abundance of Triglycerides], in Hep G2 Cells, Intracellular Space (PMID 33736254)
- Arsenic affects tumor necrosis factor-mediated signaling pathway (PMID 24675094)
- [Palmitic Acid co-treated with Arsenic] affects uridine metabolic process, in Hep G2 Cells (PMID 33736254)
- [[Palmitic Acid co-treated with Arsenic] affects uridine metabolic process] which results in decreased abundance of Uridine, in Hep G2 Cells (PMID 33736254)
- Arsenic results in increased vacuole organization, in Lymphocytes, Cells, Cultured (PMID 32735129)
- Arsenic affects vesicle cargo loading, in Prostate, Epithelial Cells, Cell Line (PMID 30169766)
- [2,2',4,4'-tetrabromodiphenyl ether co-treated with [sodium arsenite results in increased abundance of Arsenic]] results in increased wound healing, spreading of cells, in Liver, Cell Line, Transformed (PMID 39922519)
- 2-(4-morpholinyl)-8-phenyl-4H-1-benzopyran-4-one affects the reaction [CXCL8 protein affects the reaction [[sodium arsenite results in increased abundance of Arsenic] which affects wound healing, spreading of cells]], in Urothelium, Epithelial Cells, Cell Line, Transformed (PMID 33396024)
- 2-(4-morpholinyl)-8-phenyl-4H-1-benzopyran-4-one inhibits the reaction [[sodium arsenite results in increased abundance of Arsenic] which results in increased wound healing, spreading of cells], in PC-3 Cells (PMID 39818140)
- 2-(4-morpholinyl)-8-phenyl-4H-1-benzopyran-4-one inhibits the reaction [[sodium arsenite results in increased abundance of Arsenic] which results in increased wound healing, spreading of cells], in Prostate, Cell Line, Tumor (PMID 39818140)
- [ATF3 protein affects the susceptibility to Arsenic] which affects wound healing, spreading of cells, in Lung, Epithelial Cells, Cell Line, Transformed (PMID 34364923)
- CXCL8 protein affects the reaction [[sodium arsenite results in increased abundance of Arsenic] which affects wound healing, spreading of cells], in Urothelium, Epithelial Cells, Cell Line, Transformed (PMID 33396024)
- ERBB2 protein affects the reaction [[sodium arsenite results in increased abundance of Arsenic] which affects wound healing, spreading of cells], in Urothelium, Epithelial Cells, Cell Line, Transformed (PMID 33396024)
- Genistein affects the reaction [ERBB2 protein affects the reaction [[sodium arsenite results in increased abundance of Arsenic] which affects wound healing, spreading of cells]], in Urothelium, Epithelial Cells, Cell Line, Transformed (PMID 33396024)
- Genistein affects the reaction [[sodium arsenite results in increased abundance of Arsenic] which affects wound healing, spreading of cells], in Urothelium, Epithelial Cells, Cell Line, Transformed (PMID 33396024)
- [Genistein co-treated with Lapatinib] affects the reaction [[sodium arsenite results in increased abundance of Arsenic] which affects wound healing, spreading of cells], in Urothelium, Epithelial Cells, Cell Line, Transformed (PMID 33396024)
- Lapatinib affects the reaction [CXCL8 protein affects the reaction [[sodium arsenite results in increased abundance of Arsenic] which affects wound healing, spreading of cells]], in Urothelium, Epithelial Cells, Cell Line, Transformed (PMID 33396024)
- reparixin affects the reaction [[sodium arsenite results in increased abundance of Arsenic] which affects wound healing, spreading of cells], in Urothelium, Epithelial Cells, Cell Line, Transformed (PMID 33396024)
- [sodium arsenite results in increased abundance of Arsenic] which affects wound healing, spreading of cells, in Urothelium, Epithelial Cells, Cell Line, Transformed (PMID 33396024)
- [sodium arsenite results in increased abundance of Arsenic] which results in increased wound healing, spreading of cells, in Liver, Cell Line, Transformed (PMID 39922519)
- [sodium arsenite results in increased abundance of Arsenic] which results in increased wound healing, spreading of cells, in PC-3 Cells (PMID 39818140)
- [sodium arsenite results in increased abundance of Arsenic] which results in increased wound healing, spreading of cells, in Prostate, Cell Line, Tumor (PMID 39818140)
- stattic affects the reaction [CXCL8 protein affects the reaction [[sodium arsenite results in increased abundance of Arsenic] which affects wound healing, spreading of cells]], in Urothelium, Epithelial Cells, Cell Line, Transformed (PMID 33396024)
- U 0126 affects the reaction [CXCL8 protein affects the reaction [[sodium arsenite results in increased abundance of Arsenic] which affects wound healing, spreading of cells]], in Urothelium, Epithelial Cells, Cell Line, Transformed (PMID 33396024)
- [chrysin results in decreased xenobiotic export from cell] which results in decreased export of Arsenic, in Brain, Neuroglia, Cell Line, Tumor (PMID 28458011)
- [Silybin results in decreased xenobiotic export from cell] which results in decreased export of Arsenic, in Brain, Neuroglia, Cell Line, Tumor (PMID 28458011)
- [verlukast results in decreased xenobiotic export from cell] which results in decreased export of Arsenic, in Brain, Neuroglia, Cell Line, Tumor (PMID 28458011)
- [Unithiol affects xenobiotic metabolic process] which results in decreased uptake of Arsenic, in Hep G2 Cells (PMID 25194983)
- [Arsenic binds to GATA1 protein] which results in decreased zinc ion binding, in K562 Cells (PMID 33149232)
